Chitin degradation in Arabidopsis thaliana (Mouse-ear cress)

Class: Glycan degradation

Member: Class V chitinase, gene ChiC (At4g19810), UniProt O81862, EC 3.2.1.14, 3.2.1.200
  Random endo-hydrolysis of N-acetyl-beta-D-glucosaminide (1->4)-beta-linkages in chitin and chitodextrins. PMID:21390509, PMID:22936594
  Hydrolysis of N,N'-diacetylchitobiose from the non-reducing end of chitin and chitodextrins. PMID:21390509
  Evidence for the pathway: experimental (PMID:21390509, PMID:22936594)
